Source: MetaCyc pathway diagram

Processes:
1. phenylacetate + coenzyme A + ATP => AMP + diphosphate + phenylacetyl-CoA
   catalysed by: PaaK (needs or is activated by Mg2+) (inhibited by Zn2+, Ni2+, fluoride, Cu2+); phenylacetate-CoA ligase (anaerobic); Phl
2. O2 + phenylacetyl-CoA + H+ + NADPH => 2-(1,2-epoxy-1,2-dihydrophenyl)acetyl-CoA + NADP+ + H2O
   catalysed by: phenylacetyl-CoA 1,2-epoxidase (PaaC, PaaE, PaaB, PaaA); ring 1,2-phenylacetyl-CoA epoxidase (PaaC, PaaE, PaaA, PaaB)
3. 2-(1,2-epoxy-1,2-dihydrophenyl)acetyl-CoA <=> 2-oxepin-2(3H)-ylideneacetyl-CoA
   catalysed by: PaaG
4. H2O + 2-oxepin-2(3H)-ylideneacetyl-CoA => 3-oxo-5,6-didehydrosuberyl-CoA semialdehyde
   catalysed by: PaaZ (inhibited by 2-hydroxycyclohepta-1,4,6-triene-1-carboxyl-CoA)
5. H2O + 3-oxo-5,6-didehydrosuberyl-CoA semialdehyde + NADP+ => 3-oxo-5,6-didehydrosuberyl-CoA + NADPH + 2 H+
   catalysed by: PaaZ
6. coenzyme A + 3-oxo-5,6-didehydrosuberyl-CoA => acetyl-CoA + trans-2,3-dehydroadipyl-coA
   catalysed by: 3-ketoacyl-CoA thiolase, peroxisomal [peroxisome]; 3-ketoacyl-CoA thiolase / 3-oxoacyl CoA thiolase; PaaJ
7. H2O + trans-2,3-dehydroadipyl-coA <=> (3S)-hydroxyadipyl-CoA
   catalysed by: PaaF
8. (3S)-hydroxyadipyl-CoA + NAD+ <=> NADH + 3-oxoadipyl-CoA + H+
   catalysed by: PaaH
9. 3-oxoadipyl-CoA + coenzyme A => succinyl-CoA + acetyl-CoA
   catalysed by: PaaJ; PcaF; PcaF (inhibited by 2-hydroxy-3-oxoadipate, Zn2+, hydrogen cyanide, 5-chloro-4-oxopentanoate, 2-chloro-3-oxoadipate, Cu2+)

The pathway described above is: phenylacetate degradation I (aerobic)

Identifier: PWY0-321
